Candidate Homo sapiens genes, from OCR of the figure and alias matching: VDR, STAT4, CD4

Caption: Working model. 'Psoriasis 1' decreases the inflammatory responses in T lymphocytes and increases the percentage of CD4+ T cells in patients with psoriasis by inhibiting the VDR-mediated STAT4 signalling pathway. TNF, tumour necrosis factor; IFN, interferon; IL, interleukin; TGF, trans-forming growth factor; VDR, vitamin D receptor; STAT, signal transducer and activator of transcription.
Paper: 'Psoriasis 1' reduces T-lymphocyte-mediated inflammation in patients with psoriasis by inhibiting vitamin D receptor-mediated STAT4 inactivation. Yang Gao, et al. Int J Mol Med. 2020 Oct;46(4):1538-1550. PMC7447312, F7
Pathway figure: Working model
